Curated chemical-gene interactions, Comparative Toxicogenomics Database
Organism: Mus musculus

Effects on cell and tissue processes:
- the compound results in increased negative regulation of locomotion involved in locomotory behavior (PMID 26875756)

Compound: THJ-2201 (MeSH C000628091)
